Organism: Homo sapiens
Source: OmniPath curated transcription factor targets

Targets, with the resources that list them (193):
- ACTA2: CollecTRI, DoRothEA, TRRUST; PMID 18239137
- VWDE: ENCODE-distal
- LSR: ENCODE-distal
- CCL14: ENCODE-distal
- SULT1A4: ENCODE-distal
- RMI2: ENCODE-distal
- DPEP1: ENCODE-distal
- CARS1: ENCODE-distal
- KDM5B: ENCODE-distal
- SULT1A1: ENCODE-distal
- CXCL16: ENCODE-distal
- MAGEB1 (MAGE family member B1): ENCODE-distal
- GOLPH3L: ENCODE-distal
- NDC1: ENCODE-distal
- FGF21: ENCODE-distal
- ATAD2: ENCODE-distal
- DKK3: ENCODE-distal
- SCAND3: ENCODE-distal
- PTGS1: ENCODE-distal
- RPL13A: ENCODE-distal
- TRIM73: ENCODE-distal
- HPN: ENCODE-distal
- CORO1C: ENCODE-distal
- BUB1: ENCODE-distal
- SLC4A1: ENCODE-distal
- MYO7A: ENCODE-distal
- EPS8L2: ENCODE-distal
- AGFG2: ENCODE-distal
- TEX15: ENCODE-distal
- GTPBP2: ENCODE-distal
- COL4A2: ENCODE-distal
- BSCL2: ENCODE-distal
- KDR: ARACNe-GTEx, CollecTRI, DoRothEA, ExTRI, GEREDB, TRRUST; PMID 16782059, 17028039, 18694572
- ERBB3: ENCODE-distal
- ITGB1BP1: ENCODE-distal
- CPN2: ENCODE-distal
- USP20: ENCODE-distal
- PPP2R5C: ENCODE-distal
- MAGEA2B: ENCODE-distal
- PTPRS: ENCODE-distal
- COL2A1: CollecTRI, DoRothEA, ExTRI, GEREDB, HTRI, HTRIdb; PMID 18759300
- CTSH: ENCODE-distal
- CDH23: ENCODE-distal
- FUT5: ENCODE-distal
- CD7: ENCODE-distal
- SEC16A: ENCODE-distal
- FXYD1: ENCODE-distal
- NSMAF: ENCODE-distal
- SOAT2: ENCODE-distal
- EBI3: ENCODE-distal
- BRCA1: ENCODE-distal
- NEK6: ENCODE-distal
- FDFT1: ENCODE-distal
- MLH1: ENCODE-distal
- STAG2: ENCODE-distal
- FGFR3: ENCODE-distal
- BIRC6: ENCODE-distal
- GAGE1: ENCODE-distal
- H2BC18: ENCODE-distal
- QSOX1: ENCODE-distal
- MYEOV: ENCODE-distal
- UBAC1: ENCODE-distal
- MAGEA3: ENCODE-distal
- GFM2: ENCODE-distal
- APOH: ENCODE-distal
- EPB41L2: ENCODE-distal
- PIGZ (phosphatidylinositol glycan anchor biosynthesis class Z (Gwada blood group)): ENCODE-distal
- TKTL1: ENCODE-distal
- HAMP: ENCODE-distal
- BMP2 (bone morphogenetic protein 2): CollecTRI, DoRothEA, ExTRI, TRRUST; PMID 21945409
- ALDH1A2: ENCODE-distal
- TM4SF5: ENCODE-distal
- MAGEB2 (MAGE family member B2): ENCODE-distal
- LRRC32: ENCODE-distal
- SULT1A2: ENCODE-distal
- CA5A: ENCODE-distal
- SAT1: ENCODE-distal
- GATA6 (GATA binding protein 6): CollecTRI, DoRothEA, ExTRI, TRRUST; PMID 16199874
- ADD2: ENCODE-distal
- LRPPRC: ENCODE-distal
- GAGE2D: ENCODE-distal
- GAGE4: ENCODE-distal
- TAF9: ENCODE-distal
- CLIP3: ENCODE-distal
- SERPINA1: ENCODE-distal
- SRCAP: ENCODE-distal
- PRODH2: ENCODE-distal
- NACC1: ENCODE-distal
- APOC2: ENCODE-distal
- SRRM1: ENCODE-distal
- WDTC1: ENCODE-distal
- RTBDN: ENCODE-distal
- ASGR1: ENCODE-distal
- SULT2A1 (sulfotransferase family 2A member 1): ENCODE-distal
- CD248: ENCODE-distal
- RECQL5: ENCODE-distal
- ALB: ENCODE-distal
- DLK1 (delta like non-canonical Notch ligand 1): ENCODE-distal
- PRMT1: ENCODE-distal
- ICAM4: ENCODE-distal
- LAMA4 (laminin subunit alpha 4): ENCODE-distal
- ASPSCR1: ENCODE-distal
- DCN: ENCODE-distal
- ARSB (arylsulfatase B): ENCODE-distal
- HCFC1: ENCODE-distal
- HEPH: ENCODE-distal
- PDIK1L: ENCODE-distal
- TPM1: ENCODE-distal
- ZNF175: ENCODE-distal
- AKR1C1: ENCODE-distal
- GAGE12F: ENCODE-distal
- ADAMTS3: ENCODE-distal
- ZNF587 (zinc finger protein 587): ENCODE-distal
- LIPC: ENCODE-distal
- ARL4A: ENCODE-distal
- LUZP4: ENCODE-distal
- GABRE: ENCODE-distal
- MTF2: ENCODE-distal
- RHOXF2: ENCODE-distal
- FUT3: ENCODE-distal
- GAGE2C: ENCODE-distal
- PROX1: CollecTRI, DoRothEA, ExTRI, TRRUST; PMID 22719258
- CTAG2 (cancer/testis antigen 2): ENCODE-distal
- NR0B2: ENCODE-distal
- ZNF805: ENCODE-distal
- MRGPRF: ENCODE-distal
- FUT6: ENCODE-distal
- SLC13A5: ENCODE-distal
- RHOXF2B: ENCODE-distal
- SPON2: ENCODE-distal
- NOTUM (notum, palmitoleoyl-protein carboxylesterase): ENCODE-distal
- ACSM3: ENCODE-distal
- C3: ENCODE-distal
- FTCD: ENCODE-distal
- CSAG1: ENCODE-distal
- APOL4: ENCODE-distal
- SKP1: ENCODE-distal
- STAT5A: ENCODE-distal
- CACNA2D4: ENCODE-distal
- EZH2: ENCODE-distal
- PRKCB: ENCODE-distal
- EPO: ENCODE-distal
- MAGEA12 (MAGE family member A12): ENCODE-distal
- PDE4D: ENCODE-distal
- COL6A1: ENCODE-distal
- CXADR: ENCODE-distal
- HEPACAM (hepatic and glial cell adhesion molecule): ENCODE-distal
- TESC: ENCODE-distal
- GTF2H2: ENCODE-distal
- PSME1 (proteasome activator subunit 1): ENCODE-distal
- ECD: ENCODE-distal
- TCF12: ENCODE-distal
- FAXDC2: ENCODE-distal
- OCLN: CollecTRI, DoRothEA, GEREDB, TRRUST; PMID 17028039
- DYNC1H1: ENCODE-distal
- CEACAM1: ENCODE-distal
- ZNF460: ENCODE-distal
- PLCD1: ENCODE-distal
- ICAM5: ENCODE-distal
- RNASEH2A: ENCODE-distal
- ST6GALNAC1: ENCODE-distal
- CLTC (clathrin heavy chain): ENCODE-distal
- ASGR2: ENCODE-distal
- LRG1: ENCODE-distal
- APOC1: ENCODE-distal
- PDGFRB: ENCODE-distal
- TXNRD1: ENCODE-distal
- FBXO17 (F-box protein 17): ENCODE-distal
- SAMSN1: ENCODE-distal
- AFP: ENCODE-distal
- PRRC1: ENCODE-distal
- RHD: ENCODE-distal
- ETFB (electron transfer flavoprotein subunit beta): ENCODE-distal
- MOGAT3: ENCODE-distal
- NPIPA1: ENCODE-distal
- NSD2: ENCODE-distal
- NR5A1: ENCODE-distal
- CHD2: ENCODE-distal
- ZIM2: ENCODE-distal
- H2BC21 (H2B clustered histone 21): ENCODE-distal
- GLTPD2: ENCODE-distal
- H4C9: ENCODE-distal
- RIPOR3: ENCODE-distal
- APOE: ENCODE-distal
- CES1: ENCODE-distal
- PAGE1: ENCODE-distal
- GATA1: ENCODE-distal
- GATA4: CollecTRI, DoRothEA, ExTRI, TRRUST; PMID 16199874
- FABP3: ENCODE-distal
- AKR1C3: ENCODE-distal
- SLC39A5: ENCODE-distal
- HSPB6: ENCODE-distal
- SMAP2 (small ArfGAP2): ENCODE-distal

Transcription factor: HEY1 (hes related family bHLH transcription factor with YRPW motif 1)
